Relations of Homo sapiens HSD17B13 in Comparative Toxicogenomics Database, through Pathway Commons
Gene-to-gene relations here were derived automatically, often by joining two papers through a shared chemical. They need not mean that one gene acts on the other.

HSD17B13 has its expression controlled by CGB3; CGB5; CGB8.
HSD17B13 is affected by 2,3,7,8-tetrachlorodibenzodioxine [PMID 22298810]; N(alpha)-methyl-L-tryptophan [PMID 31054353]; N,N-diethyl-m-toluamide [PMID 27091632]; benzo[a]pyrene [PMID 27901495, 30157460]; fipronil [PMID 27091632]; perfluorononanoic acid [PMID 32588087]; perfluorooctane-1-sulfonic acid [PMID 32588087]; perfluorooctanoic acid [PMID 32588087]; sodium arsenite [PMID 29301061]; triphenyl phosphate [PMID 26049154]; tris(2-chloroethyl) phosphate [PMID 26049154]; troglitazone [PMID 25572481].